Protein complexes predicted from mass spectrometry experiments, hu.MAP 3.0, confidence level 6 of 6 (1 is the highest)
Organism: Homo sapiens
Each line gives the genes, then the name.

MAST3, PSG1, PSG4, PSG3, FREM2, CELSR3, PSG8 -> Complex 11277.1
AIFM2, ECHDC1 -> Complex 11278.1
MYO1F, VEGFD, IL36R -> Complex 11279.1
TARS3, MYC, ETAA1 -> Complex 11280.1
PLPPR3, PLPPR4, PLPPR1 -> Complex 11281.1
PRMT3, TAX1BP1, RNF115 -> Complex 11282.1
PET100, ERBB3, ZNF836, NAGS, TCP11L1 -> Complex 11283.1
KPNA5, SPOP, XCL1, SPOPL -> Complex 11284.1
SUOX, COX17, SPANXN3 -> Complex 11285.1
PPIP5K2, VPS13D -> Complex 11286.1
EPHA1, ESPNL, DYNC2H1, SMG1, SMG9, WDR13 -> Complex 11287.1
RLBP1, CYP51A1, XKR6, SLC44A1, OR10H1 -> Complex 11288.1
PPIAL4G, TMEM220, FAT3, DCHS1 -> Complex 11289.1
A2M, PZP, CMTM2, PRADC1 -> Complex 11290.1
MAPK1, RPS6KA3, PTPRR, RPS6KA2, RPS6KA1, PHKG1, IRGC -> Complex 11291.1
LDOC1, CXCL2, CXCL3, TMEM135, FAM194C, BIRC6, PLEKHG1, ANGPTL3 -> Complex 11292.1
IK, SMU1, MRFAP1L1, API5, ZNF337 -> Complex 11293.1
FAAH, CYP19A1, SGK3 -> Complex 11294.1
BCAT1, MORN5, PRXL2B, VAT1 -> Complex 11295.1
GOLGA8J, H2BC3, Q08AF8 -> Complex 11296.1
PPA2, ACSS1 -> Complex 11297.1
ERI3, MT1F, SPX -> Complex 11298.1
CST9, SARS2, ARHGEF3, KCMF1, KLK4 -> Complex 11299.1
DUSP28, CIMAP3 -> Complex 11300.1
TNFSF12, HOXA9, FOXE3, HES1, FBXO33, HES6, SP140L, GPATCH2L, KLF13, CHCHD2 -> Complex 11301.1
WDFY3, FLCN, TRPM6 -> Complex 11302.1
COL9A1, JPH3, GCC1, JPH4, PPP1R12C, TRIOBP -> Complex 11303.1
CHRNE, B4GALNT3, CHST7 -> Complex 11304.1
CD99, ACP4 -> Complex 11305.1
ZNF536, ZEB2, NOL4, ZEB1, MYT1, PRDM2, CTBP1, LCORL, TEX9, DMRTB1, NOL4L, NCKAP5L -> Complex 11306.1
MATN2, THBS4, COMP, VMAC, ADSS1 -> Complex 11307.1
GMFB, OGFOD1, PGAP2 -> Complex 11308.1
CUBN, ZNF841, CUL9, UBE2F, MRI1 -> Complex 11309.1
UAP1, ATPSCKMT, MATCAP2, RFK -> Complex 11310.1
ITPKA, CDC42 -> Complex 11311.1
SCHIP1, MTMR2, FGF13, KLF12 -> Complex 11312.1
ESRRB, ESRRA, ESRRG, PPARGC1B, PROX1 -> Complex 11313.1
ATG7, CASP2, C22orf39, ATG10, RWDD2A -> Complex 11314.1
CUBN, TP53, HNF4A, CUL7, ZNF841, CUL9, UBE2F, MRI1 -> Complex 11315.1
KLHL41, ELAPOR1, BEX4 -> Complex 11316.1
